pheophorbide a oxygenase (PAO, UniProt Q9FYC2)

Organism: Arabidopsis thaliana
EC: 1.14.15.17

Reactions catalysed
pheophorbide a + 2 reduced ferredoxin [iron-sulfur] cluster + Oxygen + 2 Hydrogen Ion => epoxypheophorbide a + 2 oxidized ferredoxin [iron-sulfur] cluster + Water

Function
Pheophorbide a oxygenase is an enzyme localized to the chloroplast membrane that catalyzes a reaction in the chlorophyll a degradation II pathway whereby pheophorbide a is converted into epoxypheophorbide a.